Organism: Homo sapiens
Source: CORUM
Cell line: HEK-293 cells
Purification: bioluminescence resonance energy transfer
Reference: PMID 17041250

Subunits (2):
- ARRB1 (arrestin beta 1): Beta-arrestin-1
- MC3R (melanocortin 3 receptor): Melanocortin receptor 3

Complex: ARRB1-MC3R complex
Sustained exposure of human embryonic kidney 293 cells to Agrp induced endocytosis of the MC3R or the MC4R. The extent and kinetics of Agrp-promoted MCR endocytosis were similar to the endocytosis induced by melanocortins. After binding of Agrp both melanocortin receptors (MCRs) interacted with beta-arrestin 1. In line with this observation, in COS-7 cells co-expression of beta-arrestins enhanced Agrp-induced MCR endocytosis, whereas in human embryonic kidney 293 cells co-transfection of beta-arrestin-specific small interference RNAs diminished Agrp-promoted endocytosis. Agrp does not solely act by directly blocking MCR signaling but also by reducing the amount of MCR molecules accessible to melanocortins at the cell surface (PMID: 17041250).
Functions: G protein-coupled receptor internalization; melanocortin receptor activity; G protein-coupled receptor signaling pathway
